Ubiquinol-8 biosynthesis in Acetobacter pomorum
Subsystem of Ankrah2021 - Genome scale metabolic model of Drosophila gut microbe Acetobacter pomorum (BioModels MODEL2002040003), a genome-scale metabolic model of Acetobacter pomorum. It holds 10 reactions and 11 genes.

1. Octaprenyl pyrophosphate synthase (OCTDPS), EC 2.5.1.90
   Farnesyl diphosphate + 5 Isopentenyl diphosphate -> all-trans-Octaprenyl diphosphate + 5 Diphosphate  (cytoplasm)
   Genes: ApDm4_0177 or ApDm4_1711 or ApDm4_1709

2. Hydroxybenzoate octaprenyltransferase (HBZOPT), EC 2.5.1.39
   4-Hydroxybenzoate + all-trans-Octaprenyl diphosphate -> 3-Octaprenyl-4-hydroxybenzoate + Diphosphate  (cytoplasm)
   Genes: ApDm4_0056

3. Octaprenyl-hydroxybenzoate decarboxylase (OPHBDC), EC 4.1.1.98
   3-Octaprenyl-4-hydroxybenzoate + H+ -> 2-Octaprenylphenol + CO2  (cytoplasm)

4. NOPHMO, EC 1.14.13.-
   2-Octaprenylphenol + H+ + Nicotinamide adenine dinucleotide phosphate - reduced + O2 -> 2-Octaprenyl-6-hydroxyphenol + H2O + Nicotinamide adenine dinucleotide phosphate  (cytoplasm)
   Genes: ApDm4_1027

5. 2-octaprenyl-6-hydroxyphenol methylase (OHPHM), EC 2.1.1.222
   2-Octaprenyl-6-hydroxyphenol + S-Adenosyl-L-methionine -> 2-Octaprenyl-6-methoxyphenol + S-Adenosyl-L-homocysteine + H+  (cytoplasm)
   Genes: ApDm4_0693

6. 2-octaprenyl-6-methoxyphenol hydroxylase (NADPH) (OMPHHXy), EC 1.14.13.-
   2-Octaprenyl-6-methoxyphenol + H+ + Nicotinamide adenine dinucleotide phosphate - reduced + O2 -> 2-Octaprenyl-6-methoxy-1,4-benzoquinol + H2O + Nicotinamide adenine dinucleotide phosphate  (cytoplasm)
   Genes: ApDm4_0006 or ApDm4_1919

7. 2-Octaprenyl-6-methoxy-benzoquinol methylase (OMBZLM), EC 2.1.1.201
   2-Octaprenyl-6-methoxy-1,4-benzoquinol + S-Adenosyl-L-methionine -> 2-Octaprenyl-3-methyl-6-methoxy- 1,4-benzoquinol + S-Adenosyl-L-homocysteine + H+  (cytoplasm)
   Genes: ApDm4_0581

8. 2-Octaprenyl-3-methyl-6-methoxy-1,4-benzoquinol hydroxylase (NADPHl) (OMMBLHXy), EC 1.14.13.-
   2-Octaprenyl-3-methyl-6-methoxy- 1,4-benzoquinol + H+ + Nicotinamide adenine dinucleotide phosphate - reduced + O2 -> 2-Octaprenyl-3-methyl-5-hydroxy-6-methoxy-1,4-benzoquinol + H2O + Nicotinamide adenine dinucleotide phosphate  (cytoplasm)
   Genes: ApDm4_0006 or ApDm4_1919

9. 3-Dimethylubiquinonol 3-methyltransferase (DMQMT), EC 2.1.1.64
   2-Octaprenyl-3-methyl-5-hydroxy-6-methoxy-1,4-benzoquinol + S-Adenosyl-L-methionine -> S-Adenosyl-L-homocysteine + H+ + Ubiquinol-8  (cytoplasm)
   Genes: ApDm4_0693 and ApDm4_1779

10. Chorismate pyruvate lyase (CHRPL), EC 4.1.3.40
   chorismate -> 4-Hydroxybenzoate + Pyruvate  (cytoplasm)
   Genes: ApDm4_1065

Genes: ApDm4_0177, ApDm4_1711, ApDm4_1709, ApDm4_1065, ApDm4_0056, ApDm4_1027, ApDm4_0693, ApDm4_0006, ApDm4_1919, ApDm4_0581, ApDm4_1779